Pathway figure: Protein Interaction Network Underpins Concordant Prognosis Among Heterogeneous Breast Cancer Signatures
Paper: Protein Interaction Network Underpins Concordant Prognosis Among Heterogeneous Breast Cancer Signatures. James Chen, et al. J Biomed Inform. ;43(3):385-396. PMC2878851, Figure 3
Candidate Homo sapiens genes, from OCR of the figure and alias matching: EN1, MMP2, SPARC, AKT1, CREBBP, TSG101, E2F3, CCNE1, MCM3, PCNA, GINS2, MCM10, AURKB, APC, BUB1, CCNB1, CDC7, STAT1, MAP4, PSMD12, PTEN

Caption: We evaluated the connectivity of the 54-gene breast cancer network signature to itself through permutation resampling of the PPI controlling for hubness. Nodes which had an empiric p-value of <0.05 were retained. KEGG pathways cell cycle, p53 signaling, ErbB2 signaling and focal adhesion were then overlaid onto the network facilitating a visual “roadmap” among signatures (squares), breast cancer signatures (circles), and breast cancer background genes (triangles). Breast cancer signature genes that were also included in the breast cancer background gene list are represented by hexagons. For example, multifunctional node CDKN1A (cell cycle/ErbB2/focal adhesion) connects the cluster of three metastasis gene signatures anchored by COL1A1 to the “histologic grade” and “invasiveness” signatures.
